ZDB-PUB-180303-2
Organism: Danio rerio
Type: Gene Ontology causal activity model
Gene products: hoxb1a, hoxb1b

Activities:
1. activity of hoxb1b [mutant phenotype: PMID 29496480]
   is causally upstream of or within hindbrain development [mutant phenotype: PMID 29496480]

2. activity of hoxb1a [mutant phenotype: PMID 29496480]
   is causally upstream of or within facial nerve development [mutant phenotype: PMID 29496480]

3. activity of hoxb1a [mutant phenotype: PMID 29496480]
   is causally upstream of or within rhombomere 4 development [mutant phenotype: PMID 29496480]